Curated chemical-gene interactions, Comparative Toxicogenomics Database
Organism: organism not stated

Interactions in context:
- the compound binds to and results in decreased activity of HTR2B protein (PMID 10188965)
- the compound binds to and results in decreased activity of HTR2C protein (PMID 10188965)

Compound: SB 228357 (MeSH C118947)
